# putative ATPase
KEGG ortholog K07478
Symbol: ycaJ

## Functional classification
KEGG Orthology (KO) > Not Included in Pathway or Brite > Unclassified: genetic information processing > Replication and repair

## Genes in model organisms
Homo sapiens (human): WRNIP1
Mus musculus (house mouse): Wrnip1
Saccharomyces cerevisiae (budding yeast): MGS1
Arabidopsis thaliana (thale cress): AT1G24290
Escherichia coli K-12 MG1655: rarA
Bacillus subtilis subsp. subtilis 168: yrvN
Rattus norvegicus (rat): Wrnip1
Danio rerio (zebrafish): wrnip1
Schizosaccharomyces pombe (fission yeast): mgs1
Mycobacterium tuberculosis H37Rv: Rv2559c
Pseudomonas aeruginosa PAO1: PA2613

## Cross-references
COG: COG2256

## References
Kawabe Yi et al. A novel protein interacts with the Werner's syndrome gene product physically and functionally. J Biol Chem 276:20364-9 (2001) doi:10.1074/jbc.C100035200
